# Phenylalanine metabolism
KEGG reference pathway map00360
Class: Metabolism > Amino acid metabolism

[Trans-cinnamate degradation, trans-cinnamate => acetyl-CoA (module M00545)]
Step 1: trans-Cinnamate => cis-3-(3-Carboxyethenyl)-3,5-cyclohexadiene-1,2-diol. Reaction R06783: trans-Cinnamate + Oxygen + NADH + H+ <=> cis-3-(3-Carboxyethenyl)-3,5-cyclohexadiene-1,2-diol + NAD+ [EC 1.14.12.19]. Catalysed by 3-phenylpropionate/trans-cinnamate dioxygenase ferredoxin reductase component (hcaD, K00529); 3-phenylpropionate/trans-cinnamate dioxygenase subunit alpha (hcaE, hcaA1, K05708); 3-phenylpropionate/trans-cinnamate dioxygenase subunit beta (hcaF, hcaA2, K05709); 3-phenylpropionate/trans-cinnamate dioxygenase ferredoxin component (hcaC, K05710). Genes: E. coli hcaD, hcaE, hcaF, hcaC.
Step 2: cis-3-(3-Carboxyethenyl)-3,5-cyclohexadiene-1,2-diol => trans-2,3-Dihydroxycinnamate. Reaction R06785: cis-3-(3-Carboxyethenyl)-3,5-cyclohexadiene-1,2-diol + NAD+ <=> trans-2,3-Dihydroxycinnamate + NADH + H+ [EC 1.3.1.87]. Catalysed by 2,3-dihydroxy-2,3-dihydrophenylpropionate dehydrogenase (hcaB, K05711). Genes: E. coli hcaB.
Step 3: From the substrate of step 1: Reaction R06781: trans-Cinnamate <=> trans-3-Hydroxycinnamate.
Step 4: trans-3-Hydroxycinnamate => trans-2,3-Dihydroxycinnamate. Reaction R06787: trans-3-Hydroxycinnamate + Oxygen + NADH + H+ <=> trans-2,3-Dihydroxycinnamate + H2O + NAD+ [EC 1.14.13.127]. Catalysed by 3-(3-hydroxy-phenyl)propionate hydroxylase (mhpA, K05712). Genes: E. coli mhpA.
Step 5: trans-2,3-Dihydroxycinnamate => 2-Hydroxy-6-ketononatrienedioate. Reaction R06788: trans-2,3-Dihydroxycinnamate + Oxygen <=> 2-Hydroxy-6-ketononatrienedioate [EC 1.13.11.16]. Catalysed by 2,3-dihydroxyphenylpropionate 1,2-dioxygenase (mhpB, K05713). Genes: E. coli mhpB.
Step 6: 2-Hydroxy-6-ketononatrienedioate => 2-Hydroxy-2,4-pentadienoate. Reaction R06789: 2-Hydroxy-6-ketononatrienedioate + H2O <=> 2-Hydroxy-2,4-pentadienoate + Fumarate [EC 3.7.1.14]. Catalysed by 2-hydroxy-6-oxonona-2,4-dienedioate hydrolase (mhpC, K05714). Genes: E. coli mhpC.
Step 7: 2-Hydroxy-2,4-pentadienoate => 4-Hydroxy-2-oxopentanoate. Reaction R02601: 2-Hydroxy-2,4-pentadienoate + H2O <=> 4-Hydroxy-2-oxopentanoate [EC 4.2.1.80]. Catalysed by 2-keto-4-pentenoate hydratase (mhpD, K02554). Genes: E. coli mhpD.
Step 8: 4-Hydroxy-2-oxopentanoate => Acetaldehyde. Reaction R00750: Acetaldehyde + Pyruvate <=> 4-Hydroxy-2-oxopentanoate [EC 4.1.3.39]. Catalysed by 4-hydroxy 2-oxovalerate aldolase (mhpE, K01666). Genes: E. coli mhpE.
Step 9: Acetaldehyde <=> Acetyl-CoA. Reaction R00228: Acetaldehyde + CoA + NAD+ <=> Acetyl-CoA + NADH + H+ [EC 1.2.1.10]. Catalysed by acetaldehyde dehydrogenase (mhpF, K04073). Genes: E. coli mhpF.

[Phenylacetate degradation, phenylaxetate => acetyl-CoA/succinyl-CoA (module M00878)]
Step 1: Phenylacetic acid => Phenylacetyl-CoA. Reaction R02539: ATP + Phenylacetic acid + CoA <=> AMP + Diphosphate + Phenylacetyl-CoA [EC 6.2.1.30]. Catalysed by phenylacetate-CoA ligase (paaK, K01912). Genes: E. coli paaK.
Step 2: Phenylacetyl-CoA => 2-(1,2-Epoxy-1,2-dihydrophenyl)acetyl-CoA. Reaction R09838: Phenylacetyl-CoA + Oxygen + NADPH + H+ <=> 2-(1,2-Epoxy-1,2-dihydrophenyl)acetyl-CoA + H2O + NADP+ [EC 1.14.13.149]. Catalysed by ring-1,2-phenylacetyl-CoA epoxidase subunit PaaA (paaA, K02609); ring-1,2-phenylacetyl-CoA epoxidase subunit PaaB (paaB, K02610); ring-1,2-phenylacetyl-CoA epoxidase subunit PaaC (paaC, K02611); ring-1,2-phenylacetyl-CoA epoxidase subunit PaaD (paaD, K02612); ring-1,2-phenylacetyl-CoA epoxidase subunit PaaE (paaE, K02613). Genes: E. coli paaA, paaB, paaC, paaD, paaE.
Step 3: Reaction R09837: 2-(1,2-Epoxy-1,2-dihydrophenyl)acetyl-CoA <=> 2-Oxepin-2(3H)-ylideneacetyl-CoA [EC 5.3.3.18]. Catalysed by 2-(1,2-epoxy-1,2-dihydrophenyl)acetyl-CoA isomerase (paaG, K15866). Genes: E. coli paaG.
Step 4: 2-Oxepin-2(3H)-ylideneacetyl-CoA => 3-Oxo-5,6-dehydrosuberyl-CoA semialdehyde. Reaction R09836: 2-Oxepin-2(3H)-ylideneacetyl-CoA + H2O <=> 3-Oxo-5,6-dehydrosuberyl-CoA semialdehyde [EC 3.3.2.12]. Catalysed by oxepin-CoA hydrolase / 3-oxo-5,6-dehydrosuberyl-CoA semialdehyde dehydrogenase (paaZ, K02618). Genes: E. coli paaZ.
Step 5: 3-Oxo-5,6-dehydrosuberyl-CoA semialdehyde => 3-Oxo-5,6-dehydrosuberyl-CoA. Reaction R09820: 3-Oxo-5,6-dehydrosuberyl-CoA semialdehyde + NADP+ + H2O <=> 3-Oxo-5,6-dehydrosuberyl-CoA + NADPH + H+ [EC 1.2.1.91]. Catalysed by oxepin-CoA hydrolase / 3-oxo-5,6-dehydrosuberyl-CoA semialdehyde dehydrogenase (paaZ, K02618). Genes: E. coli paaZ.
Step 6: 3-Oxo-5,6-dehydrosuberyl-CoA => 5-Carboxy-2-pentenoyl-CoA. Reaction R09839: 3-Oxo-5,6-dehydrosuberyl-CoA + CoA <=> 5-Carboxy-2-pentenoyl-CoA + Acetyl-CoA [EC 2.3.1.223]. Catalysed by 3-oxo-5,6-didehydrosuberyl-CoA/3-oxoadipyl-CoA thiolase (paaJ, K02615); 2-(1,2-epoxy-1,2-dihydrophenyl)acetyl-CoA isomerase (paaG, K15866). Genes: E. coli paaJ, paaG.
Step 7: 5-Carboxy-2-pentenoyl-CoA => (3S)-3-Hydroxyadipyl-CoA. Reaction R06942: 5-Carboxy-2-pentenoyl-CoA + H2O <=> (3S)-3-Hydroxyadipyl-CoA [EC 4.2.1.17]. Catalysed by enoyl-CoA hydratase (paaF, echA, K01692). Genes: Arabidopsis ECHIA; E. coli paaF.
Step 8: (3S)-3-Hydroxyadipyl-CoA => 3-Oxoadipyl-CoA. Reaction R06941: (3S)-3-Hydroxyadipyl-CoA + NAD+ <=> 3-Oxoadipyl-CoA + NADH + H+ [EC 1.1.1.157, 1.1.1.35]. Catalysed by 3-hydroxybutyryl-CoA dehydrogenase (paaH, hbd, K00074). Genes: Arabidopsis AT3G15290; E. coli paaH.
Step 9: 3-Oxoadipyl-CoA => Succinyl-CoA. Reaction R00829: Succinyl-CoA + Acetyl-CoA <=> CoA + 3-Oxoadipyl-CoA [EC 2.3.1.16, 2.3.1.174]. Catalysed by 3-oxo-5,6-didehydrosuberyl-CoA/3-oxoadipyl-CoA thiolase (paaJ, K02615). Genes: E. coli paaJ.

[Further reactions]
* trans-Cinnamate => Phenylpropanoate. Reaction R02252: Phenylpropanoate + NAD+ <=> trans-Cinnamate + NADH + H+ [EC 1.3.1.31]. Catalysed by 2-enoate reductase (enr, K10797).
* Phenylpropanoate => 3-(2-Hydroxyphenyl)propanoate. Reaction R04899: 3-(2-Hydroxyphenyl)propanoate <=> Phenylpropanoate.
* 3-(2-Hydroxyphenyl)propanoate => 3-(2,3-Dihydroxyphenyl)propanoate. Reaction R03369: 3-(2-Hydroxyphenyl)propanoate + Oxygen + NADH + H+ <=> 3-(2,3-Dihydroxyphenyl)propanoate + NAD+ + H2O [EC 1.14.13.4]. Enzyme: melilotate 3-monooxygenase.
* 3-(2,3-Dihydroxyphenyl)propanoate => 2-Hydroxy-6-oxonona-2,4-diene-1,9-dioate. Reaction R04376: 3-(2,3-Dihydroxyphenyl)propanoate + Oxygen <=> 2-Hydroxy-6-oxonona-2,4-diene-1,9-dioate [EC 1.13.11.16]. Catalysed by 2,3-dihydroxyphenylpropionate 1,2-dioxygenase (mhpB, K05713). Genes: E. coli mhpB.
* 2-Hydroxy-6-oxonona-2,4-diene-1,9-dioate => Succinate + 2-Hydroxy-2,4-pentadienoate. Reaction R02603: 2-Hydroxy-2,4-pentadienoate + Succinate <=> 2-Hydroxy-6-oxonona-2,4-diene-1,9-dioate + H2O [EC 3.7.1.14]. Catalysed by 2-hydroxy-6-oxonona-2,4-dienedioate hydrolase (mhpC, K05714). Genes: E. coli mhpC.
* Reaction R06780: Phenylpropanoate <=> 3-(3-Hydroxyphenyl)propanoic acid.
* 3-(3-Hydroxyphenyl)propanoic acid => 3-(2,3-Dihydroxyphenyl)propanoate. Reaction R06786: 3-(3-Hydroxyphenyl)propanoic acid + Oxygen + NADH + H+ <=> 3-(2,3-Dihydroxyphenyl)propanoate + H2O + NAD+ [EC 1.14.13.127]. Catalysed by 3-(3-hydroxy-phenyl)propionate hydroxylase (mhpA, K05712). Genes: E. coli mhpA.
* Phenylpropanoate => cis-3-(Carboxy-ethyl)-3,5-cyclo-hexadiene-1,2-diol. Reaction R06782: Phenylpropanoate + Oxygen + NADH + H+ <=> cis-3-(Carboxy-ethyl)-3,5-cyclo-hexadiene-1,2-diol + NAD+ [EC 1.14.12.19]. Catalysed by 3-phenylpropionate/trans-cinnamate dioxygenase ferredoxin reductase component (hcaD, K00529); 3-phenylpropionate/trans-cinnamate dioxygenase subunit alpha (hcaE, hcaA1, K05708); 3-phenylpropionate/trans-cinnamate dioxygenase subunit beta (hcaF, hcaA2, K05709); 3-phenylpropionate/trans-cinnamate dioxygenase ferredoxin component (hcaC, K05710). Genes: E. coli hcaD, hcaE, hcaF, hcaC.
* cis-3-(Carboxy-ethyl)-3,5-cyclo-hexadiene-1,2-diol => 3-(2,3-Dihydroxyphenyl)propanoate. Reaction R06784: cis-3-(Carboxy-ethyl)-3,5-cyclo-hexadiene-1,2-diol + NAD+ <=> 3-(2,3-Dihydroxyphenyl)propanoate + NADH + H+ [EC 1.3.1.87]. Catalysed by 2,3-dihydroxy-2,3-dihydrophenylpropionate dehydrogenase (hcaB, K05711). Genes: E. coli hcaB.
* trans-Cinnamate => trans-2-Hydroxycinnamate. Reaction R02254: trans-Cinnamate + Oxygen + NADPH + H+ <=> trans-2-Hydroxycinnamate + NADP+ + H2O [EC 1.14.13.14]. Enzyme: trans-cinnamate 2-monooxygenase.
* trans-2-Hydroxycinnamate => 3-(2-Hydroxyphenyl)propanoate. Reaction R03709: 3-(2-Hydroxyphenyl)propanoate + NAD+ <=> trans-2-Hydroxycinnamate + NADH + H+ [EC 1.3.1.11]. Enzyme: 2-coumarate reductase.
* Phenylacetic acid => 2-Hydroxyphenylacetate. Reaction R05487: Phenylacetic acid + [Reduced NADPH---hemoprotein reductase] + Oxygen <=> 2-Hydroxyphenylacetate + [Oxidized NADPH---hemoprotein reductase] + H2O [EC 1.14.14.54]. Catalysed by phenylacetate 2-hydroxylase (PHAA, PHACA, K10437).
* Reaction R05001: 2-Hydroxyphenylacetate <=> 2,6-Dihydroxyphenylacetate.
* Reaction R06790: Phenylacetic acid <=> 4-Hydroxyphenylacetate.
* Reaction R06791: Phenylacetic acid <=> 3-Hydroxyphenylacetate.
* Phenylacetyl-CoA => Phenylacetylglutamine. Reaction R02576: Phenylacetyl-CoA + L-Glutamine <=> CoA + Phenylacetylglutamine [EC 2.3.1.14]. Enzyme: glutamine N-phenylacetyltransferase.
* Phenylacetyl-CoA => Phenylacetylglycine. Reaction R05841: Phenylacetyl-CoA + Glycine <=> Phenylacetylglycine + CoA [EC 2.3.1.192]. Catalysed by glycine N-phenylacetyltransferase (GLYAL, K15517).
* Phenylacetyl-CoA => Phenylglyoxylyl-CoA. Reaction R07222: Phenylacetyl-CoA + H2O + 2 Quinone <=> Phenylglyoxylyl-CoA + 2 Hydroquinone [EC 1.17.5.1]. Catalysed by phenylacetyl-CoA:acceptor oxidoreductase accessory protein (padA, K18360); phenylacetyl-CoA:acceptor oxidoreductase (padB, K18361); phenylacetyl-CoA:acceptor oxidoreductase 27-kDa subunit (padC, K18362); phenylacetyl-CoA:acceptor oxidoreductase 26-kDa subunit (padD, K18363).
* Phenylglyoxylyl-CoA => alpha-Oxo-benzeneacetic acid. Reaction R07294: Phenylglyoxylyl-CoA + H2O <=> alpha-Oxo-benzeneacetic acid + CoA [EC 3.1.2.25]. Catalysed by phenylacetyl-CoA:acceptor oxidoreductase accessory protein (padA, K18360); phenylacetyl-CoA:acceptor oxidoreductase (padB, K18361); phenylacetyl-CoA:acceptor oxidoreductase 27-kDa subunit (padC, K18362); phenylacetyl-CoA:acceptor oxidoreductase 26-kDa subunit (padD, K18363).
* alpha-Oxo-benzeneacetic acid => Benzoyl-CoA. Reaction R02450: alpha-Oxo-benzeneacetic acid + CoA + NAD+ <=> Benzoyl-CoA + CO2 + NADH + H+ [EC 1.2.1.58]. Catalysed by phenylglyoxylate dehydrogenase alpha subunit (padG, K18355); phenylglyoxylate dehydrogenase beta subunit (padI, K18356); phenylglyoxylate dehydrogenase gamma subunit (padE, K18357); phenylglyoxylate dehydrogenase delta subunit (padF, K18358); phenylglyoxylate dehydrogenase epsilon subunit (padH, K18359).
* Phenylacetyl-CoA => Phenylacetic acid. Reaction R09840: Phenylacetyl-CoA + H2O <=> Phenylacetic acid + CoA [EC 3.1.2.-]. Catalysed by acyl-CoA thioesterase (paaI, K02614). Genes: E. coli paaI.
* Phenyllactate <=> Phenylpyruvate. Reaction R01370: Phenyllactate + NAD+ <=> Phenylpyruvate + NADH + H+ [EC 1.1.1.110, 1.1.1.237]. Catalysed by hydroxycarboxylate dehydrogenase B (hcxB, K13574); hydroxyphenylpyruvate reductase (HPPR, K18606); aromatic 2-oxoacid reductase (fldH, K23109). Genes: E. coli hcxB.
* Phenylpyruvate <=> L-Phenylalanine. Reaction R00694: L-Phenylalanine + 2-Oxoglutarate <=> Phenylpyruvate + L-Glutamate [EC 2.6.1.1, 2.6.1.5, 2.6.1.57, 2.6.1.9]. Catalysed by aspartate aminotransferase, chloroplastic (ASP5, K00811); aspartate aminotransferase (aspB, K00812); aspartate aminotransferase (aspC, K00813); tyrosine aminotransferase (TAT, K00815); histidinol-phosphate aminotransferase (hisC, K00817); aromatic-amino-acid transaminase (tyrB, K00832); aromatic amino acid aminotransferase I / 2-aminoadipate transaminase (ARO8, K00838); aromatic amino acid aminotransferase II (ARO9, K05821); aspartate aminotransferase (yhdR, K11358); aspartate aminotransferase, cytoplasmic (GOT1, AAT2, K14454); aspartate aminotransferase, mitochondrial (GOT2, K14455); bifunctional aspartate aminotransferase and glutamate/aspartate-prephenate aminotransferase (PAT, AAT, K15849). Genes: human TAT, GOT1L1, GOT1, GOT2; budding yeast HIS5, ARO8, ARO9, AAT2, AAT1; Arabidopsis ASP5, TAT3, AT4G23590, AT4G28410, AT4G28420, AT5G36160, TAT7, HISN6B, HPA1, ASP4, ASP3, ASP2, ASP1, AAT; E. coli aspC, hisC, tyrB.
* L-Phenylalanine <=> D-Phenylalanine. Reaction R00686: ATP + L-Phenylalanine + H2O <=> AMP + Diphosphate + D-Phenylalanine [EC 5.1.1.11]. Enzyme: phenylalanine racemase (ATP-hydrolysing).
* D-Phenylalanine => Phenylpyruvate. Reaction R01374: D-Phenylalanine + H2O + Quinone <=> Phenylpyruvate + Ammonia + Hydroquinone [EC 1.4.5.1]. Catalysed by D-amino-acid dehydrogenase (dadA, K00285). Genes: E. coli dadA.
* Phenylpyruvate => 2-Hydroxyphenylacetate. Reaction R01372: Phenylpyruvate + Oxygen <=> 2-Hydroxyphenylacetate + CO2 [EC 1.13.11.27]. Catalysed by 4-hydroxyphenylpyruvate dioxygenase (HPD, hppD, K00457). Genes: human HPD; Arabidopsis PDS1.
* Phenylpyruvate => Phenylacetaldehyde. Reaction R01377: Phenylpyruvate <=> Phenylacetaldehyde + CO2 [EC 4.1.1.43, 4.1.1.-]. Catalysed by phenylpyruvate decarboxylase (ARO10, K12732). Genes: budding yeast ARO10.
* Phenylacetaldehyde <=> Phenylacetic acid. Reaction R02536: Phenylacetaldehyde + NAD+ + H2O <=> Phenylacetic acid + NADH + H+ [EC 1.2.1.39, 1.2.1.5]. Catalysed by aldehyde dehydrogenase (NAD(P)+) (ALDH3, K00129); phenylacetaldehyde dehydrogenase (feaB, tynC, K00146). Genes: human ALDH3A1, ALDH1A3, ALDH3B1, ALDH3B2; E. coli feaB.
* Phenylacetaldehyde <=> Phenylacetic acid. Reaction R02537: Phenylacetaldehyde + NADP+ + H2O <=> Phenylacetic acid + NADPH + H+ [EC 1.2.1.5]. Catalysed by aldehyde dehydrogenase (NAD(P)+) (ALDH3, K00129). Genes: human ALDH3A1, ALDH1A3, ALDH3B1, ALDH3B2.
* Reaction R01378: Phenylpyruvate <=> 2-Hydroxy-3-phenylpropenoate [EC 5.3.2.1]. Catalysed by phenylpyruvate tautomerase (MIF, K07253). Genes: human MIF; Arabidopsis AT5G57170.
* Phenylpyruvate => Polyporic acid. Reaction R13509: 2 ATP + 2 Phenylpyruvate <=> 2 AMP + 2 Diphosphate + Polyporic acid [EC 6.4.1.11]. Catalysed by polyporic acid synthase (corA, hapA1_2, K28353).
* D-Phenylalanine <=> Phenylpyruvate. Reaction R01582: D-Phenylalanine + 2-Oxoglutarate <=> Phenylpyruvate + D-Glutamate [EC 2.6.1.21]. Catalysed by D-alanine transaminase (dat, K00824).
* L-Phenylalanine <=> Phenylpyruvate. Reaction R00688: L-Phenylalanine + H2O + NAD+ <=> Phenylpyruvate + Ammonia + NADH + H+ [EC 1.4.1.20]. Catalysed by phenylalanine dehydrogenase (pdh, K00270).
* L-Phenylalanine => Phenylpyruvate. Reaction R00689: L-Phenylalanine + H2O + Oxygen <=> Phenylpyruvate + Ammonia + Hydrogen peroxide [EC 1.4.3.2]. Catalysed by L-amino-acid oxidase (IL4I1, K03334). Genes: human IL4I1.
* L-Phenylalanine => 2-Phenylacetamide. Reaction R00690: L-Phenylalanine + Oxygen <=> 2-Phenylacetamide + CO2 + H2O [EC 1.13.12.9]. Catalysed by phenylalanine 2-monooxygenase (pao, K21795).
* 2-Phenylacetamide => Phenylacetic acid. Reaction R02540: 2-Phenylacetamide + H2O <=> Phenylacetic acid + Ammonia [EC 3.5.1.4]. Catalysed by amidase (amiE, K01426). Genes: budding yeast AMD2; Arabidopsis AMI1, AT4G34880.
* L-Phenylalanine <=> Phenylpyruvate. Reaction R00692: L-Phenylalanine + Pyruvate <=> Phenylpyruvate + L-Alanine [EC 2.6.1.58]. Catalysed by aromatic amino acid aminotransferase II (ARO9, K05821). Genes: budding yeast ARO9.
* L-Phenylalanine => N-Acetyl-L-phenylalanine. Reaction R00693: Acetyl-CoA + L-Phenylalanine <=> CoA + N-Acetyl-L-phenylalanine [EC 2.3.1.53]. Catalysed by L-phenylalanine/L-methionine N-acetyltransferase (aaaT, K03825). Genes: E. coli yhhY.
* L-Phenylalanine => trans-Cinnamate. Reaction R00697: L-Phenylalanine <=> trans-Cinnamate + Ammonia [EC 4.3.1.24, 4.3.1.25]. Catalysed by phenylalanine ammonia-lyase (PAL, K10775); phenylalanine/tyrosine ammonia-lyase (PTAL, K13064). Genes: Arabidopsis PAL1, PAL4, PAL2, PAL3.
* L-Phenylalanine => 2-Phenylacetamide. Reaction R00698: L-Phenylalanine + Oxygen <=> 2-Phenylacetamide + CO2 [EC 1.11.1.21]. Catalysed by catalase-peroxidase (katG, K03782). Genes: E. coli katG.
* L-Phenylalanine => Phenethylamine. Reaction R00699: L-Phenylalanine <=> Phenethylamine + CO2 [EC 4.1.1.28, 4.1.1.53]. Catalysed by aromatic-L-amino-acid/L-tryptophan decarboxylase (DDC, TDC, K01593); phenylalanine decarboxylase (AADC, K22427). Genes: human DDC; Arabidopsis AAS.
* Phenethylamine <=> Phenylacetaldehyde. Reaction R02612: Phenethylamine + H2O + Acceptor <=> Phenylacetaldehyde + Ammonia + Reduced acceptor [EC 1.4.9.2]. Catalysed by aralkylamine dehydrogenase light chain (aauA, K13371); aralkylamine dehydrogenase heavy chain (aauB, K13372).
* Phenethylamine <=> Phenylacetaldehyde. Reaction R02613: Phenethylamine + Oxygen + H2O <=> Phenylacetaldehyde + Ammonia + Hydrogen peroxide [EC 1.4.3.21, 1.4.3.4]. Catalysed by monoamine oxidase (MAO, aofH, K00274); primary-amine oxidase (AOC3, AOC2, K00276). Genes: human MAOA, MAOB, AOC2, AOC3; Arabidopsis AT1G31670, AT1G31690, AT1G31710, CuAO1, AT2G42490, AT3G43670, AT4G12290, AO1; E. coli tynA.
* L-Phenylalanine => L-Tyrosine. Reaction R01795: Tetrahydrobiopterin + L-Phenylalanine + Oxygen <=> Dihydrobiopterin + L-Tyrosine + H2O [EC 1.14.16.1]. Catalysed by phenylalanine-4-hydroxylase (phhA, PAH, K00500). Genes: human PAH.
* L-Phenylalanine => Phenylacetaldehyde. Reaction R11918: L-Phenylalanine + Oxygen + H2O <=> Phenylacetaldehyde + CO2 + Ammonia + Hydrogen peroxide [EC 4.1.1.109]. Catalysed by phenylacetaldehyde synthase (PAAS, K22328).
* Phenyllactate <=> Phenylpyruvate. Reaction R01371: Phenyllactate + NADP+ <=> Phenylpyruvate + NADPH + H+ [EC 1.1.1.237]. Catalysed by hydroxycarboxylate dehydrogenase B (hcxB, K13574); hydroxyphenylpyruvate reductase (HPPR, K18606). Genes: E. coli hcxB.
* Phenylethyl alcohol <=> Phenylacetaldehyde. Reaction R02611: Phenylethyl alcohol + NAD+ <=> Phenylacetaldehyde + NADH + H+ [EC 1.1.1.90]. Catalysed by aryl-alcohol dehydrogenase (K00055).
* Reaction R13613: Polyporic acid + [Reduced NADPH---hemoprotein reductase] + Oxygen <=> Ascocorynin + [Oxidized NADPH---hemoprotein reductase] + H2O [EC 1.14.14.196]. Enzyme: polyporic acid monooxygenase.

[Other compounds on the map]
* Pyruvate (C00022)
* Fumarate (C00122)
* Ascocorynin (C23116)

[Modules]
* Trans-cinnamate degradation, trans-cinnamate => acetyl-CoA (M00545)
* Phenylacetate degradation, phenylaxetate => acetyl-CoA/succinyl-CoA (M00878)

[Related pathways]
* Glycolysis / Gluconeogenesis (map00010)
* Citrate cycle (TCA cycle) (map00020)
* Tyrosine metabolism (map00350)
* Benzoate degradation (map00362)
* Phenylalanine, tyrosine and tryptophan biosynthesis (map00400)
* Styrene degradation (map00643)
* Tropane, piperidine and pyridine alkaloid biosynthesis (map00960)

[Cross-references]
* GO: 0006558

[References]
* Nishizuka Y et al. [Cellular Functions and Metabolic Maps] (In Japanese) Tokyo Kagaku Dojin (1997)
* Arai H et al. Genetic organization and characteristics of the 3-(3-hydroxyphenyl)propionic acid degradation pathway of Comamonas testosteroni TA441. Microbiology 145 ( Pt 10):2813-20 (1999) doi:10.1099/00221287-145-10-2813
* Diaz E et al. Characterization of the hca cluster encoding the dioxygenolytic pathway for initial catabolism of 3-phenylpropionic acid in Escherichia coli K-12. J Bacteriol 180:2915-23 (1998) PMID:9603882
* Ferrandez A et al. Genetic characterization and expression in heterologous hosts of the 3-(3-hydroxyphenyl)propionate catabolic pathway of Escherichia coli K-12. J Bacteriol 179:2573-81 (1997) PMID:9098055
* Hwang JY et al. Simultaneous synthesis of 2-phenylethanol and L-homophenylalanine using aromatic transaminase with yeast Ehrlich pathway. Biotechnol Bioeng 102:1323-9 (2009) doi:10.1002/bit.22178
* Teufel R et al. Bacterial phenylalanine and phenylacetate catabolic pathway revealed. Proc Natl Acad Sci U S A 107:14390-5 (2010) doi:10.1073/pnas.1005399107
* PubMed ids linked to this entry: 10537203, 19016485, 20660314, 9603882, 9098055
